Reaction: NADH (MNXM10) + H(+) (MNXM1) + Phellandral (MNXM74856) = (-)-borneol (MNXM1371485) + NAD(+) (MNXM8)
Mass and charge balanced.
Compounds:
- NADH (MNXM10; chebi:57945), C21H27N7O14P2, charge -2, SMILES NC(=O)C1=CN([C@@H]2O[C@H](COP(=O)([O-])OP(=O)([O-])OC[C@H]3O[C@@H](N4C=NC5=C4N=CN=C5N)[C@H](O)[C@@H]3O)[C@@H](O)[C@H]2O)C=CC1
- H(+) (MNXM1; mnx:PROTON), H, charge 1, SMILES [H+]
- Phellandral (MNXM74856; chebi:167401), C10H16O, charge 0, SMILES CC(C)C1CC=C(C=O)CC1
- (-)-borneol (MNXM1371485; metacycM:CPD-1908), C10H18O, charge 0, SMILES CC1(C)[C@H]2CC[C@]1(C)C(O)C2
- NAD(+) (MNXM8; chebi:57540), C21H26N7O14P2, charge -1, SMILES NC(=O)C1=CC=C[N+]([C@@H]2O[C@H](COP(=O)([O-])OP(=O)([O-])OC[C@H]3O[C@@H](N4C=NC5=C4N=CN=C5N)[C@H](O)[C@@H]3O)[C@@H](O)[C@H]2O)=C1

The same reaction in each source database:
- ModelSEED: NAD + (-)-Borneol = NADH + H+ + 4-isopropylcyclohexenecarbaldehyde

Names: alcohol dehydrogenase [NAD(P)+]; ALCOHOL-DEHYDROGENASE-NADP+-RXN.c.metaexp.CPD-12467_CPD-1908_NAD_NADH; alcohol dehydrogenase [NAD(P)]; alcohol:NAD(P)+ oxidoreductase; aldehyde reductase (NADPH/NADH); retinal reductase; alcohol dehydrogenase [NAD(P)(+)]
EC numbers: 1.1.1.71 (alcohol dehydrogenase [NAD(P)(+)])
Source identifiers: ModelSEED rxn35879
MetaNetX MNXR181215
